Organism: Homo sapiens

Regulation collected from pathway and interaction resources:
1. KAT8+MSL1+MSL2+MSL3 complex inhibits [this gene product] [SIGNOR; PMID 21726816]
2. SLBP (Histone RNA hairpin-binding protein) activates [this gene product] [SIGNOR; PMID 19155325]
3. STK4 (Serine/threonine-protein kinase 4) acts on [this gene product] [dbPTM; PMID 12757711]
4. Signalling regulators without a cited paper, each acts on [this gene product]: AURKB [PhosphoSite]
5. FOXP3 (Forkhead box protein P3) regulates transcription of [this gene product] [HTRIdb; PMID 20554955]
6. Phosphorylation at Ser15 by STK4 [dbPTM; PMID 12757711]
7. Monoubiquitination at Lys35 by MSL3 [SIGNOR; PMID 21726816]; MSL1 [SIGNOR; PMID 21726816]; MSL2 [SIGNOR; PMID 21726816]; KAT8 [SIGNOR; PMID 21726816]
8. Phosphorylation at Ser79 by AURKB [PhosphoSite]
9. Phosphorylation at Tyr84 by AURKB [PhosphoSite]

Intercellular roles and location: intracellular

Target: H2BC20P
Identifier: Q6DN03
Protein name: Putative histone H2B type 2-C